Organisms with evidence: Saccharomyces cerevisiae
Source: MetaCyc
The source copy stores no step order; order and directions below are inferred from shared metabolites.

Reactions in order:
1. a CDP-diacylglycerol + myo-inositol => a 1-phosphatidyl-1D-myo-inositol + CMP + H+ (EC 2.7.8.11)
   enzyme: CDP-diacylglycerol:myo-inositol phosphatidyltransferase, gene not recorded (protein AtPIS1); cofactors: Mn2+, Mg2+
   enzyme: phosphatidylinositol synthase [Saccharomyces cerevisiae], encoded by PIS1 (YPR113W)
   enzyme: phosphatidylinositol synthase [Homo sapiens], encoded by CDIPT (O14735); activated by Mg2+, Mn2+; inhibited by diphosphate, Zn2+, phosphate, Ca2+; located in endoplasmic reticulum membrane, Golgi membrane
   enzyme: CDP-diacylglycerol:myo-inositol phosphatidyltransferase [Arabidopsis thaliana], encoded by AtPIS1
2. a 1-phosphatidyl-1D-myo-inositol + ATP => a 1-phosphatidyl-1D-myo-inositol 3-phosphate + ADP + H+ (EC 2.7.1.137)
   enzyme: phosphatidylinositol 3-kinase [Homo sapiens], encoded by PIK3C3 (Q8NEB9) + PIK3R4 (Q99570); activated by Mn2+; inhibited by wortmanin
3. 1-phosphatidyl-1D-myo-inositol 3,5-bisphosphate + H2O => a 1-phosphatidyl-1D-myo-inositol 3-phosphate + phosphate (EC 3.1.3.-)
   enzyme: PI(3,5)P25'phosphatase, gene not recorded (protein phosphatidylinositol 5-phosphatase)
   enzyme: phosphatidylinositol 3,5-bisphosphate 5-phosphatase [Saccharomyces cerevisiae], encoded by SAC1 (YKL212W); located in endoplasmic reticulum membrane, Golgi membrane
   enzyme: phosphatidylinositol 3,5-bisphosphate 5-phosphatase [Saccharomyces cerevisiae], encoded by FIG4 (YNL325C)
   enzyme: phosphatidylinositol 3,5-bisphosphate 5-phosphatase [Homo sapiens], encoded by FIG4 (Q92562)
   enzyme: phosphatidylinositol 3,5-bisphosphate 5-phosphatase [Homo sapiens], encoded by SACM1L (Q9NTJ5); located in endoplasmic reticulum membrane, Golgi membrane
   enzyme: phosphatidylinositol 3,5-bisphosphate 5-phosphatase [Arabidopsis thaliana], encoded by 5PTase11
   follows step 4
4. a 1-phosphatidyl-1D-myo-inositol 3-phosphate + ATP => 1-phosphatidyl-1D-myo-inositol 3,5-bisphosphate + ADP + H+ (EC 2.7.1.150)
   enzyme: phosphatidylinositol-3-phosphate 5-kinase [Homo sapiens], encoded by PIKFYVE (Q9Y2I7)
   enzyme: phoshatidylinositol-3-phosphate 5-kinase [Saccharomyces cerevisiae], encoded by FAB1 (YFR019W)
   follows step 2
5. 1-phosphatidyl-1D-myo-inositol 3,5-bisphosphate + H2O => a 1-phosphatidyl-1D-myo-inositol 5-phosphate + phosphate (EC 3.1.3.95)
   enzyme: phosphatidylinositol-3,5-bisphosphate 3-phosphatase [Homo sapiens], encoded by MTMR3 (Q13615); activated by a 1-phosphatidyl-1D-myo-inositol 5-phosphate (allosteric)
   enzyme: phosphatidylinositol-3,5-bisphosphate 3-phosphatase [Homo sapiens], encoded by MTMR14 (Q8NCE2)
6. a 1-phosphatidyl-1D-myo-inositol + ATP => a 1-phosphatidyl-1D-myo-inositol 4-phosphate + ADP + H+ (EC 2.7.1.67)
   enzyme: phosphatidylinositol 4-kinase [Homo sapiens], encoded by PI4K2A (Q9BTU6); inhibited by adenosine
   enzyme: phosphatidylinositol 4-kinase [Homo sapiens], encoded by PI4KB (Q9UBF8); inhibited by wortmanin
   enzyme: phosphatidylinositol 4-kinase [Homo sapiens], encoded by PI4K2B (Q8TCG2); located in endoplasmic reticulum membrane, plasma membrane (sensu Animalia), Golgi membrane, cytosol
   enzyme: phosphatidylinositol 4 kinase [Homo sapiens], encoded by PI4KA (P42356)
   follows step 1
7. a 1-phosphatidyl-1D-myo-inositol 4-phosphate + ATP => a 1-phosphatidyl-1D-myo-inositol 4,5-bisphosphate + ADP + H+ (EC 2.7.1.68)
   enzyme: phosphatidylinositol 4 phosphate 5 kinase [Homo sapiens], encoded by PIP5K1C (O60331); activated by a 2,3,4-saturated 1,2-diacyl-sn-glycerol 3-phosphate (allosteric)
   enzyme: phosphatidylinositol-4-phosphate 5-kinase [Homo sapiens], encoded by PIP5K1B (O14986); activated by a 2,3,4-saturated 1,2-diacyl-sn-glycerol 3-phosphate
   enzyme: phosphatidylinositol-4-phosphate 5-kinase [Homo sapiens], encoded by PIP5K1A (Q99755); activated by spermine, a 1,2-diacyl-sn-glycerol 3-phosphate, heparin
8. a 1-phosphatidyl-1D-myo-inositol 4,5-bisphosphate + H2O => a 1-phosphatidyl-1D-myo-inositol 5-phosphate + phosphate (EC 3.1.3.78)
   enzyme: phosphatidylinositol 4,5-bisphosphate 4-phosphatase [Homo sapiens], encoded by TMEM55A (Q8N4L2), TMEM55B (Q86T03); located in late endosome membrane, lysosomal membrane
   enzyme: phosphatidylinositol-4,5-bisphosphate 4-phosphatase [Shigella flexneri], encoded by ipgD (CP0133)
   follows step 9
9. a 1-phosphatidyl-1D-myo-inositol 5-phosphate + ATP => a 1-phosphatidyl-1D-myo-inositol 4,5-bisphosphate + ADP + H+ (EC 2.7.1.149)
   enzyme: phosphatidylinositol-5-phosphate 4-kinase [Homo sapiens], encoded by PIP4K2A (P48426); inhibited by heparin; located in membrane
   follows step 5
10. a 1-phosphatidyl-1D-myo-inositol 4,5-bisphosphate + H2O => a 1,2-diacyl-sn-glycerol + D-myo-inositol (1,4,5)-trisphosphate + H+ (EC 3.1.4.11)
   enzyme: 1-phosphatidylinositol-4,5-bisphosphate phosphodiesterase [Homo sapiens], encoded by PLCB1 (Q9NQ66); located in nuclear membrane, nuclear lumen, cytoplasm, nucleus
   enzyme: 1-phosphatidylinositol-4,5-bisphosphate phosphodiesterase [Homo sapiens], encoded by PLCE1 (Q9P212)
   enzyme: 1-phosphatidylinositol-4,5-bisphosphate phosphodiesterase [Homo sapiens], encoded by PLCB2 (Q00722), PLCG2 (P16885), PLCD1 (P51178); activated by Ca2+
   enzyme: phosphatidylinositol 4,5-bisphosphate lipase C, gene not recorded; activated by Mg2+, Ca2+; inhibited by Mn2+
   enzyme: phospholipase C [Arabidopsis thaliana], encoded by AtPLC1 (At5g58670), AtPLC2 (At3g08510); cofactors: Ca2+
   follows step 7
11. D-myo-inositol (1,3,4,5)-tetrakisphosphate + H2O => D-myo-inositol (1,4,5)-trisphosphate + phosphate (EC 3.1.3.62)
   enzyme: inositol-1,3,4,5-tetrakisphosphate 3-phosphatase [Homo sapiens], encoded by PTEN (P60484)
   enzyme: inositol-1,3,4,5-tetrakisphosphate 3-phosphatase [Homo sapiens], encoded by MINPP1 (UNQ900/PRO1917); located in endoplasmic reticulum
   follows step 12
12. D-myo-inositol (1,4,5)-trisphosphate + ATP => H+ + D-myo-inositol (1,3,4,5)-tetrakisphosphate + ADP (EC 2.7.1.127)
   enzyme: inositol-1,4,5-trisphosphate 3-kinase [Saccharomyces cerevisiae], encoded by IPK2 (YDR173C)
   enzyme: 1-D-myo-inositol-1,4,5-trisphosphate 3-kinase [Homo sapiens], encoded by ITPKB (P27987); activated by Ca2+
   enzyme: inositol 1,4,5-trisphosphate 3-kinase [Homo sapiens], encoded by ITPKC (Q96DU7); activated by Ca2+
   enzyme: inositol 1,4,5-trisphosphate 3-kinase [Homo sapiens], encoded by IPMK (Q8NFU5); located in nuclear lumen
   enzyme: 1-D-myo-inositol-trisphosphate 3-kinase [Homo sapiens], encoded by ITPKA (P23677); activated by Ca2+
   follows step 10
13. D-myo-inositol (1,3,4,5)-tetrakisphosphate + H2O => D-myo-inositol (1,3,4)-trisphosphate + phosphate (EC 3.1.3.56)
   enzyme: D-myo-inositol (1,3,4,5)-tetrakisphosphate 5-phosphatase [Arabidopsis thaliana], encoded by IP5P1 (At1g34120)
   enzyme: inositol-1,3,4,5tetrakisphosphate 5-phosphatase [Homo sapiens], encoded by INPP5J (Q15735)
   enzyme: inositol-1,3,4,5-tetrakisphosphate 5-phosphatase [Homo sapiens], encoded by INPP5B (P32019), INPPL1 (O15357), SYNJ1 (O43426), INPP5K (Q9BT40), SYNJ2 (O15056)
   enzyme: inositol-1,3,4,5-tetrakisphosphate 5-phosphatase [Homo sapiens], encoded by OCRL (Q01968); located in Golgi vesicle
   enzyme: inositol-1,3,4,5-tetrakisphosphate 5-phosphatase [Homo sapiens], encoded by INPP5D (Q92835); inhibited by 2,3-diphospho-D-glycerate, p-hydroxymercuribenzoate
   enzyme: inositol-1,3,4,5-tetrakisphosphate 5-phosphatase [Homo sapiens], encoded by INPP5A (Q14642); activated by Mg2+ (allosteric); inhibited by 2,3-diphospho-D-glycerate
14. D-myo-inositol (1,3,4)-trisphosphate + ATP => H+ + D-myo-inositol (1,3,4,6)-tetrakisphosphate + ADP (EC 2.7.1.159)
   enzyme: inositol 1,3,4-triphosphate 6 kinase [Homo sapiens], encoded by ITPK1 (Q13572)
   enzyme: Ins(1,3,4)P3 6-kinase [Arabidopsis thaliana], encoded by ITPK1 (At5g16760)
15. D-myo-inositol (1,3,4,6)-tetrakisphosphate + ATP => H+ + D-myo-inositol 1,3,4,5,6-pentakisphosphate + ADP (EC 2.7.1.140)
   enzyme: inositol 1,3,4,6-tetrakisphosphate 5-kinase [Homo sapiens], encoded by IPMK (Q8NFU5); located in nuclear lumen
   enzyme: inositol-1,3,4,6-tetrakis phosphate 5-kinase, gene not recorded
   enzyme: myo-inositol-1,3,4,6-tetrakisphosphate 5-kinase [Arabidopsis thaliana], encoded by IPK2β (At5g61760)
   enzyme: myo-inositol-1,3,4,-tetrakisphosphate 5-kinase [Arabidopsis thaliana], encoded by IPK2α (At5g07370)
16. D-myo-inositol 1,3,4,5,6-pentakisphosphate + H2O => D-myo-inositol (1,4,5,6)-tetrakisphosphate + phosphate (EC 3.1.3.-)
   enzyme: inositol-1,3,4,5,6-pentakisphosphate 3-phosphatase [Homo sapiens], encoded by MINPP1 (UNQ900/PRO1917); located in endoplasmic reticulum
   enzyme: inositol-1,3,4,5,6-pentakisphosphate 3-phosphatase [Salmonella enterica], encoded by sopB (STM1091)
   follows step 17
17. D-myo-inositol (1,4,5,6)-tetrakisphosphate + ATP => H+ + D-myo-inositol 1,3,4,5,6-pentakisphosphate + ADP (EC 2.7.1.151)
   enzyme: myo-inositol-1,4,5,6-tetrakrisphosphate 3-kinase [Arabidopsis thaliana], encoded by IPK2α (At5g07370)
   enzyme: myo-inositol (1,4,5,6)-tetrakisphosphate 3-phosphatase [Homo sapiens], encoded by IPMK (Q8NFU5); located in nuclear lumen
   enzyme: myo-inositol-1,4,5,6-tetratrisphosphate 3-kinase [Arabidopsis thaliana], encoded by IPK2β (At5g61760)
   enzyme: inositol-1,4,5,6-tetrakisphosphate 3-kinase [Saccharomyces cerevisiae], encoded by IPK2 (YDR173C)
18. ATP + D-myo-inositol 1,3,4,5,6-pentakisphosphate => ADP + phytate + H+ (EC 2.7.1.158)
   enzyme: inositol-1,3,4,5,6-pentakisphosphate 2-kinase [Homo sapiens], encoded by IPPK (Q9H8X2)
   enzyme: D-myo-inositol (1,3,4,5,6)-pentakisphosphate 2-kinase, gene not recorded (protein polyphosphate 2-kinase)
   enzyme: Ins(1,3,4,5,6)P5 2-kinase, gene not recorded; inhibited by Ca2+, potassium chloride
   enzyme: inositol (1,3,4,5,6)-pentakisphosphate 2-kinase [Saccharomyces cerevisiae], encoded by IPK1 (YDR315C)
   enzyme: inositol (1,3,4,5,6)-pentakisphosphate 2-kinase [Arabidopsis thaliana], encoded by IPK1
   follows step 15
19. phytate + ATP => 1D-myoinositol 5-diphosphate 1,2,3,4,6-pentakisphosphate + ADP (EC 2.7.4.21)
   enzyme: inositol hexakisphosphate 5-kinase [Homo sapiens], encoded by IP6K1 (Q92551); located in cytosol, nuclear lumen
   enzyme: inositol hexakisphosphate kinase [Homo sapiens], encoded by IP6K2 (TCCCIA00113); located in nuclear lumen
   enzyme: inositol hexakisphosphate kinase [Homo sapiens], encoded by IP6K3 (Q96PC2); located in cytosol
20. ATP + 1D-myoinositol 5-diphosphate 1,2,3,4,6-pentakisphosphate => ADP + 1D-myo-inositol 1,5-bis(diphosphate) 2,3,4,6-tetrakisphosphate (EC 2.7.4.24)
   enzyme: 5-diphosphoinositol-pentakisphosphate 1-kinase, gene not recorded (protein inositol hexakisphosphate/diphosphoinositol-pentakisphosphate kinase 2)
   enzyme: 5-diphosphoinositol-pentakisphosphate 1-kinase [Homo sapiens], encoded by PPIP5K1 (Q6PFW1); located in cytosol
   enzyme: 5-diphosphoinositol-pentakisphosphate 1-kinase [Homo sapiens], encoded by PPIP5K2
21. ATP + phytate => ADP + 1D-myo-inositol 1-diphosphate 2,3,4,5,6-pentakisphosphate (EC 2.7.4.24)
   enzyme: inositol hexakisphosphate 1-kinase [Homo sapiens], encoded by PPIP5K1 (Q6PFW1); located in cytosol
   enzyme: inositol hexakisphosphate 1-kinase, gene not recorded (protein inositol hexakisphosphate/diphosphoinositol-pentakisphosphate kinase 2)
   enzyme: inositol hexakisphosphate 1-kinase [Homo sapiens], encoded by PPIP5K2
   follows step 18
22. 1D-myo-inositol 1-diphosphate 2,3,4,5,6-pentakisphosphate + ATP => 1D-myo-inositol 1,5-bis(diphosphate) 2,3,4,6-tetrakisphosphate + ADP (EC 2.7.4.21, 2.7.4.24)
   enzyme: 1-diphosphoinositol pentakisphosphate 5-kinase [Homo sapiens], encoded by IP6K1 (Q92551); located in cytosol, nuclear lumen
   enzyme: 1-diphosphoinositol pentakisphosphate 5-kinase [Homo sapiens], encoded by IP6K3 (Q96PC2); located in cytosol
   enzyme: 1-diphosphoinositol pentakisphosphate 5-kinase [Homo sapiens], encoded by IP6K2 (TCCCIA00113); located in nuclear lumen
23. D-myo-inositol 1,3,4,5,6-pentakisphosphate + H2O => D-myo-inositol (3,4,5,6)-tetrakisphosphate + phosphate (EC 3.1.3.-)
   enzyme: myo-inositol-1,3,4,5,6-pentakisphosphate 1-phosphatase [Homo sapiens], encoded by ITPK1 (Q13572); activated by D-myo-inositol (1,3,4)-trisphosphate
   follows step 15, 17
24. H+ + D-myo-inositol 1,3,4,5,6-pentakisphosphate + ADP <=> D-myo-inositol (3,4,5,6)-tetrakisphosphate + ATP (EC 2.7.1.134)
   enzyme: inositol-tetrakisphosphate 1-kinase [Homo sapiens], encoded by ITPK1 (Q13572)
   enzyme: myo-inositol polyphosphate kinase, gene not recorded
   enzyme: myo-inositol polyphosphate kinase [Zea mays], encoded by Ipk
   follows step 15, 17
25. D-myo-inositol 1,3,4,5,6-pentakisphosphate + ATP => a diphospho-1D-myo-inositol tetrakisphosphate + ADP (EC 2.7.1.-)
   enzyme: inositol-1,3,4,5,6-pentakisphosphate kinase [Homo sapiens], encoded by IPMK (Q8NFU5); located in nuclear lumen
   follows step 15, 17
26. a 1-phosphatidyl-1D-myo-inositol 4,5-bisphosphate + ATP => 1-phosphatidyl-1D-myo-inositol 3,4,5-trisphosphate + ADP + H+ (EC 2.7.1.153)
   enzyme: phosphatidylinositol-4,5-bisphosphate 3-kinase [Homo sapiens], encoded by PIK3R2 (O00459) + PIK3CD (O00329), PIK3R3 (Q92569) + PIK3CB (P42338), PIK3R5 (Q8WYR1) + PIK3CG (P48736)
   enzyme: phosphatidylinositol-4,5-bisphosphate 3-kinase [Homo sapiens], encoded by PIK3R1 (P27986) + PIK3CA (P42336), PIK3R6 (Q5UE93) + PIK3CG (P48736); inhibited by wortmanin
   follows step 7, 9
27. a 1-phosphatidyl-1D-myo-inositol 4-phosphate + ATP => a 1-phosphatidyl-1D-myo-inositol 3,4-bisphosphate + ADP + H+ (EC 2.7.1.154)
   enzyme: phosphatidylinositol-4,5-bisphosphate 3-kinase [Homo sapiens], encoded by PIK3C2B (O00750); activated by Ca2+, Mg2+; inhibited by wortmanin
   enzyme: phosphatidylinositol-4-phosphate 3-kinase [Homo sapiens], encoded by PIK3C2A (O00443)
   enzyme: phosphatidylinositol-4,5-bisphosphate 3-kinase [Homo sapiens], encoded by PIK3C2G (O75747)
   follows step 6

Genes (72): PIS1, CDIPT, AtPIS1, PIK3C3, PIK3R4, SAC1, FIG4, SACM1L, 5PTase11, PIKFYVE, FAB1, MTMR3, MTMR14, PI4K2A, PI4KB, PI4K2B, PI4KA, PIP5K1C, PIP5K1B, PIP5K1A, TMEM55A, TMEM55B, ipgD, PIP4K2A, PLCB1, PLCE1, PLCB2, PLCG2, AtPLC1, PLCD1, AtPLC2, PTEN, MINPP1, IPK2, ITPKB, ITPKC, IPMK, ITPKA, IP5P1, INPP5J, INPP5B, INPPL1, SYNJ1, INPP5K, OCRL, INPP5D, INPP5A, SYNJ2, ITPK1, IPK2β, IPK2α, sopB, IPPK, IPK1, IP6K1, IP6K2, IP6K3, PPIP5K1, PPIP5K2, Ipk, PIK3R2, PIK3CD, PIK3R1, PIK3CA, PIK3R3, PIK3CB, PIK3R6, PIK3CG, PIK3R5, PIK3C2B, PIK3C2A, PIK3C2G

Pathway name: superpathway of inositol phosphate compounds

Identifier: PWY-6371
Pathway class: Cyclitol Biosynthesis; Phospholipid Biosynthesis
Sub-pathways: D-myo-inositol (1,4,5)-trisphosphate biosynthesis; 3-phosphoinositide biosynthesis; 1D-myo-inositol hexakisphosphate biosynthesis II (mammalian); D-myo-inositol (1,3,4)-trisphosphate biosynthesis; D-myo-inositol (3,4,5,6)-tetrakisphosphate biosynthesis; D-myo-inositol (1,4,5,6)-tetrakisphosphate biosynthesis; D-myo-inositol-5-phosphate metabolism; inositol diphosphates biosynthesis
Expected taxonomic range: Eukaryota
Key reactions: inositol (1,3,4,5,6)-pentakisphosphate 2-kinase; myo-inositol-1,3,4,5,6-pentakisphosphate 1-phosphatase; inositol-1,3,4,5,6-pentakisphosphate 3-phosphatase
References: PMID 15716355, 18774718, 12119359, 11485317, 17382260, 17956977, 9599410

Summary:
The phosphorylated inositol compounds described in this superpathway can be divided into two major groups - the phospholipids phosphatidyl inositols, and the cyclitols inositol phosphates.

The most prominent stereomer of inositol in nature is myo-inositol. The inositol molecule has six hydroxyl groups, and each of these can be replaced by a single or double (pyro) phosphate group, resulting in a very large number of different forms of phosphorylated inositols.

Phosphatidyl-inositol phosphates

myo-inositol can combine with a CDP-diacylglycerol to form the glycerophospholipid an L-1-phosphatidyl-inositol, which serves as a a minor component in the cytosolic side of eukaryotic cell membranes. The most common fatty acids of phosphatidyl-inositol are stearate in the SN1 position and arachidonate in the SN2 position. When the inositol within the phospholipid is phosphorylated, the resulting phosphatidylinositol phosphate is called a phosphoinositide. Phosphoinositides can be phosphorylated at any of the 3', 4', or 5' positions on the inositol headgroup, generating a set of seven unique stereoisomers that have specific biological functions (see 3-phosphoinositide biosynthesis).

The phosphoinositides are membrane-bound lipids that function as structural components of membranes, as well as regulators of many cellular processes in eukaryotes, including vesicle-mediated membrane trafficking, cell wall integrity, and actin cytoskeleton organization. Different forms of phosphoinositides are associated with different membranes.

Phosphatidylinositol 4-phosphate is the major form in the Golgi apparatus, where it plays a role in the vesicular trafficking of secretory proteins from the Golgi to the plasma membrane.

Phosphatidylinositol 4,5-bisphosphate is the major form found at the plasma membrane and is involved in the regulation of actin cytoskeleton organization, as well as cell wall integrity, and heat shock response pathways.

Phosphatidylinositol 3-phosphate is found predominantly at endosomal membranes and in multivesicular bodies (MVB), where it plays a role in endosomal and vacuolar membrane trafficking.

Phosphatidylinositol 3,5-bisphosphate is found on vacuolar membranes where it plays an important role in the MVB sorting pathway.

Phosphatidyl-1D-myo-inositol 3,4-bisphosphate is used in as a secondary messenger, involved in the regulation of cellular events including growth, differentiation, vesicular sorting, glucose transport and platelet aggregation [PMID 9599410, 11485317].

Inositol phosphates

The phospholipid phosphatidylinositol 4,5-bisphosphate can be hydrolyzed by the phospholipase C enzymes to form the extremely important secondary messanger compound D-myo-inositol (1,4,5)-trisphosphate (see D-myo-inositol (1,4,5)-trisphosphate biosynthesis). In addition to its role as a second messenger, D-myo-inositol (1,4,5)-trisphosphate is the starting point of several complex pathways that produce many different forms of phosphorylated inositols.

D-myo-inositol (1,4,5)-trisphosphate can be phosphorylated, either in a direct route (see 1D-myo-inositol hexakisphosphate biosynthesis I (from Ins(1,4,5)P3)) or via D-myo-inositol (1,3,4)-trisphosphate (see 1D-myo-inositol hexakisphosphate biosynthesis II (mammalian)), to the fully phosphorylated form phytate, also known as phytate. One of the intermediates of this pathway, D-myo-inositol 1,3,4,5,6-pentakisphosphate, is used to synthesize two other important secondary messengers - D-myo-inositol (1,4,5,6)-tetrakisphosphate (see D-myo-inositol (1,4,5,6)-tetrakisphosphate biosynthesis) and D-myo-inositol (3,4,5,6)-tetrakisphosphate (see D-myo-inositol (3,4,5,6)-tetrakisphosphate biosynthesis).

Phosphorylation does not end at phytate - this molecule is phosphorylated further by modification of one or more of the phosphates to pyrophosphates (see inositol pyrophosphates biosynthesis).

Even though not part of this pathway, the timely degration of these compounds is also a crucial part of their metabolism. More about it is available in 3-phosphoinositide degradation.
